Organism: Arabidopsis thaliana
Source: AraCyc 15.0

Reaction steps:
1. S-adenosyl-L-methionine + 8-amino-7-oxononanoate <=> S-adenosyl-4-methylthio-2-oxobutanoate + 7,8-diaminopelargonate (EC 2.6.1.62)
   enzyme: adenosylmethionine-8-amino-7-oxononanoate transaminase, encoded by POP3; evidence: author statement
   enzyme: adenosylmethionine-8-amino-7-oxononanoate transaminase, encoded by BIO1 (AT5G57590.1); evidence: experimental, PMID 8676868, 2909401, 17993549
2. CO2 + 7,8-diaminopelargonate + ATP => 3 H+ + dethiobiotin + phosphate + ADP (EC 6.3.3.3)
   enzyme: dethiobiotin synthase, encoded by BIO1 (AT5G57590.1); evidence: computational
3. 2 S-adenosyl-L-methionine + a sulfurated [sulfur carrier] + dethiobiotin + 2 reduced [2Fe-2S] ferredoxin => an unsulfurated [sulfur carrier] + biotin + 2 5'-deoxyadenosine + 2 L-methionine + 2 oxidized [2Fe-2S] ferredoxin (EC 2.8.1.6)
   enzyme: biotin synthase, encoded by AT4G32360.1, AT4G21090.1, NFS1 (AT5G65720.1), AT4G05450.1; evidence: computational
   enzyme: biotin synthase, encoded by bio2 (AT2G43360.1); evidence: experimental, PMID 8680961, 8819873

Genes (8): POP3, BIO1, AT4G32360, MFDX2, BIO2, NFS1, MFDX1, FdC1

The pathway described above is: biotin biosynthesis from 8-amino-7-oxononanoate I

Identifier: PWY0-1507
Synonyms: biotin biosynthesis from 7-keto-8-aminopelargonate
Pathway class: Biotin Biosynthesis
Linked pathways: L-alanine -> L-alanine biosynthesis II -> L-alanine biosynthesis III
Evidence: experimental
References: PMID 11706201, 15012185, 8676868, 11322938, 8223585, 8680961, 9428635, 12714594, 12644697, 0009501126, 9920791, 16299174

Summary:
General information: 

biotin is a water soluble, heterocyclic cofactor for a small number of enzymes that facilitate the transfer of CO2 during carboxylation, decarboxylation and transcarboxylation reactions involved in fatty acid and carbohydrate metabolism [PMID 11706201, 15012185]. The biotin-requiring enzymes identified so far (including acetyl-CoA carboxylase complex, CPLX-6021, propionyl-CoA carboxylase, and pyruvate carboxylase) play essential roles in cell metabolism [PMID 8676868]. Biotin may also have functions in metabolism other than its mere catalytic role as an enzyme cofactor. It has been shown that biotin also carries out non-catalytic functions in the expression of methylcrotonyl-CoA carboxylase in Arabidopsis biotin-auxotroph mutants, by modulating and regulating gene expression [PMID 12644697]. 

Biotin biosynthesis is found in plants, bacteria (see biotin biosynthesis) and certain fungi. Although animals and most fungi cannot synthesize their own biotin, a daily intake is required for normal growth and development [PMID 11322938]. The biotin biosynthetic pathway has been explored in detail in bacteria (biotin biosynthesis). The ongoing success in sequencing whole genomes from other organisms has provided evidence that the general steps in bacterial biotin synthesis are conserved in plants [PMID 11322938]. 

About this pathway: 

The biotin pathway has been investigated using biotin-auxotroph mutants of bacteria and Arabidopsis thaliana. In Arabidopsis it could be shown that two enzymes correspond to certain mutations bio1 which has been shown to encode the biotin biosynthetic enzyme 7, 8-diaminopelargonic acid aminotransferase [PMID 8676868] and bio2 which encodes for the biotin synthase [PMID 8680961].

Biotin synthase is regarded as a key enzyme of the pathway. Despite of extensive studies the catalytic mechanism of this last step remains enigmatic and all the components involved in the reaction are not known yet. The reaction involves the insertion of a sulfur atom between the C 6 and C 9 of the imidazolidone ring of dethiobiotin and requires S-adenosyl-methionine (AdoMet) and a physiological reduction system to assemble the thiophene ring of biotin [PMID 0009501126]. 

During the reaction a radical species is generated by the reductive cleavage of AdoMet to introduce sulfur into dethiobiotin [PMID 11322938, 12714594]. The source of the sulfur in plants is not yet established but it has been proposed that biotin synthase itself may act as immediate sulfur donor hence proposing that biotin synthase is a reactant as well as a catalyst [PMID 9920791]. However, the biotin synthase activity could be clearly demonstrated in Arabidopsis utilizing the synthase and accessory proteins from E. coli [PMID 11706201]. It has been shown that mitochondrial components are necessary for the function of the enzyme, acting similar to the flavodoxin reduction system found in E. coli. The mitochondrial components identified were adrenodoxin, adrenodoxin reductase and cystein desulfurase (Nfs1) which proved to be essential for the plant biotin synthase reaction and accommodates the cellular location of the enzyme [PMID 12714594]. 

While the plant pathway is very similar to the bacterial one, a stable intermediate (9-mercaptodethiobiotin) was identified from cell cultures of lavender which differs from the pathway found in bacterial cells [PMID 8223585]. This compound is involved in the last step in biotin biosynthesis. The reaction, catalyzed by biotin synthase, is very complex and not yet fully understood. Furthermore, biotin synthase is the only enzyme of the pathway which has been investigated in plants on the molecular level [PMID 8680961, 9428635, 11706201, 12714594].

The enzyme catalyzing the first committed step of the biotin biosynthesis, i.e. 8-amino-7-oxononanoate synthase (AtbioF) is localised in the cytosol and not in the mitochondrium as is the last enzyme of the pathway biotin synthase. That strongly indicates that this pathway is compartimentalized which is also in contrast to the bacterial variant [PMID 16299174]. This complex spatial organization of biotin metabolism is comparable to the tetrahydrofolate biosynthesis (tetrahydrofolate biosynthesis II), another vitamin synthesized only by plants and microorganisms.
